Caption: Mevalonate metabolic pathway. The compounds used in this study and the affected enzymes are indicated in frames.
Paper: Human T Cell Receptor γδ Cells Recognize Endogenous Mevalonate Metabolites in Tumor Cells. Hans-Jürgen Gober, et al. J Exp Med. 2003 Jan 20;197(2):163-168. PMC2193814, F1
Pathway figure: Mevalonate metabolic pathway
